Organism: Homo sapiens
Source: CORUM
Cell line: in vitro
Purification: x-ray crystallography
Reference: PMID 10631996

Subunits (1):
- ALDH2 (aldehyde dehydrogenase 2 family member): Aldehyde dehydrogenase, mitochondrial; 4 copies

Complex: ALDH2 homotetramer
Mitochondrial aldehyde dehydrogenase is required for clearance of cellular formaldehyde, a cytotoxic and carcinogenic metabolite that induces DNA damage.
Functions: mitochondrion; aldehyde catabolic process
Drugs: Using enzyme activity assays, it was shown that disulfiram inhibits the activity of the ALDH2 homotetramer (PMID: 9354647).
